MNXR187884: sphingolipid 10-desaturase

Reaction: a (4E,8E)-4-sphinga-4,8-dienine ceramide (MNXM146246) + 2 FERROCYTOCHROME-B5 (MNXM726613) + O2 (MNXM735438) = an N-acyl-(4E,8E,10E)-sphingatrienine (MNXM149122) + 2 FERRICYTOCHROME-B5 (MNXM726595) + 2 H2O (WATER)
Not balanced or not checked.
Compounds:
- a (4E,8E)-4-sphinga-4,8-dienine ceramide (MNXM146246; chebi:85953), C19H34NO3*, charge 0, SMILES [*]C(=O)N[C@@H](CO)[C@H](O)/C=C/CC/C=C/CCCCCCCCC
- FERROCYTOCHROME-B5 (MNXM726613; seedM:cpd27031), C34H30FeN4O4*, charge -2, SMILES [*][Fe-2]123N4C5=CC6=C(C=C)C(C)=C(C=C7C(C)=C(CCC(=O)[O-])C(=[N+]71)[CH+]C1=C(CCC(=O)[O-])C(C)=C(C=C4C(C=C)=C5C)N12)N63
- O2 (MNXM735438; chebi:15379), O2, charge 0, SMILES O=O
- an N-acyl-(4E,8E,10E)-sphingatrienine (MNXM149122; chebi:86294), C19H32NO3*, charge 0, SMILES [*]C(=O)N[C@@H](CO)[C@H](O)/C=C/CC/C=C/C=C/CCCCCCC
- FERRICYTOCHROME-B5 (MNXM726595; seedM:cpd27029), C34H30FeN4O4*, charge -1, SMILES [*][Fe-]123N4C5=CC6=C(C=C)C(C)=C(C=C7C(C)=C(CCC(=O)[O-])C(=[N+]71)[CH+]C1=C(CCC(=O)[O-])C(C)=C(C=C4C(C=C)=C5C)N12)N63
- H2O (WATER; mnx:WATER), H2O, charge 0, SMILES [H]O[H]
EC numbers: 1.14.19.19 (sphingolipid 10-desaturase)

The same reaction in each source database:
- ModelSEED rxn48245: O2 + 2 H+ + 2 FERROCYTOCHROME-B5 + Sphinga-4E-8E-dienine-Ceramides = 2 H2O + 2 FERRICYTOCHROME-B5 + Sphing-4-8-10-trienine-ceramides
